Ortholog: solute carrier family 30 (zinc transporter), member 10
KEGG ortholog K14697
Symbol: SLC30A10, ZNT10

[Diseases]
* Hypermanganesemia with dystonia (H01938)

[Functional classification]
* KEGG Orthology (KO) > Brite Hierarchies > Protein families: signaling and cellular processes > Transporters
* Transporters > Solute carrier family (SLC) > SLC30: Zinc efflux transporter

[Genes in model organisms]
* Homo sapiens (human): SLC30A10
* Mus musculus (house mouse): Slc30a10
* Rattus norvegicus (rat): Slc30a10
* Danio rerio (zebrafish): slc30a10

[Cross-references]
* GO: 0005385
* TC: 2.A.4

[References]
* Seve M et al. In silico identification and expression of SLC30 family genes: an expressed sequence tag data mining strategy for the characterization of zinc transporters' tissue expression. BMC Genomics 5:32 (2004) doi:10.1186/1471-2164-5-32
* DeWitt MR et al. Manganese efflux in Parkinsonism: insights from newly characterized SLC30A10 mutations. Biochem Biophys Res Commun 432:1-4 (2013) doi:10.1016/j.bbrc.2013.01.058
